Reaction: 2 Fe(2+) + H2O2 + 2 H2O = 2 Iron(III) oxide-hydroxide + 4 H(+)
Mass and charge balanced.
Compounds:
- Fe(2+) (MNXM1370983; chebi:29033), Fe, charge 2, SMILES [Fe+2]
- H2O2 (MNXM732620; chebi:16240), H2O2, charge 0, SMILES [H]OO[H]
- H2O (WATER; mnx:WATER), H2O, charge 0, SMILES [H]O[H]
- Iron(III) oxide-hydroxide (MNXM1565564; keggC:C22881), HFeO2, charge 0, SMILES [H]O[Fe]=O
- H(+) (MNXM1; mnx:PROTON), H, charge 1, SMILES [H+]

The same reaction in each source database:
- KEGG: 2 Fe2+ + Hydrogen peroxide + 2 H2O <=> 2 Iron(III) oxide-hydroxide + 4 H+

Names: bacterial non-heme ferritin
EC numbers: 1.16.3.2 (bacterial non-heme ferritin)
Source identifiers: KEGG R13252
MetaNetX MNXR199253
